human milk oligosaccharide degradation locus of Lactobacillus rhamnosus (PUL0158)
============================================================

Experimentally studied polysaccharide utilization locus (dbCAN-PUL).
Substrate: human milk oligosaccharide
Direction: degradation
Organism: Lactobacillus rhamnosus
Genome: NC_013199.1, 311240-315872
Loci: Lc705_RS01460-Lc705_RS01475
Evidence: RNA-Seq, differential gene expression
PMID: 30332787
CAZyme families: GH1
Paper: Prebiotics for Lactose Intolerance: Variability in Galacto-Oligosaccharide Utilization by Intestinal Lactobacillus rhamnosus. 30332787, Nutrients. 2018 Oct 16;10(10):1517. doi: 10.3390/nu10101517.

Lactose intolerance, characterized by a decrease in host lactase expression, affects approximately 75% of the world population. Galacto-oligosaccharides (GOS) are prebiotics that have been shown to alleviate symptoms of lactose intolerance and to modulate the intestinal microbiota, promoting the growth of beneficial microorganisms. We hypothesized that mechanisms of GOS utilization by intestinal bacteria are variable, impacting efficacy and response, with differences occurring at the strain level. This study aimed to determine the mechanisms by which human-derived Lactobacillus rhamnosus strains metabolize GOS. Genomic comparisons between strains revealed differences in carbohydrate utilization components, including transporters, enzymes for degradation, and transcriptional regulation, despite a high overall sequence identity (>95%) between strains. Physiological and transcriptomics analyses showed distinct differences in carbohydrate metabolism profiles and GOS utilization between strains. A putative operon responsible for GOS utilization was identified and characterized by genetic disruption of the 6-phospho-beta-galactosidase, which had a critical role in GOS utilization. Our findings highlight the importance of strain-specific bacterial metabolism in the selection of probiotics and synbiotics to alleviate symptoms of gastrointestinal disorders including lactose intolerance.

Genes in order:

LC705_RS01460, 1-1794 (+): transporter, TC 4.A.3.1.1
LC705_RS01465, 1848-2717 (+): PRD domain-containing protein
LC705_RS01470, 2818-3183 (+): transporter, TC 4.A.3.1.3
LC705_RS01475 (lacG), 3209-4633 (+): CAZyme, GH1